Reaction: NADH (MNXM10) + hydroxyacetone (MNXM1744) + H(+) (MNXM1) = (R)-propane-1,2-diol (MNXM1364596) + NAD(+) (MNXM8)
Mass and charge balanced.

The same reaction in each source database:
- ModelSEED: NADH + H+ + Acetol = NAD + (R)-1,2-Propanediol

Names: aldose reductase (acetol); ALR4x

Source identifiers: ModelSEED rxn08122
MetaNetX MNXR198873
